Pathway: L-pyrrolysine biosynthesis
Organism: Methanosarcina acetivorans (strain ATCC 35395 / DSM 2834 / JCM 12185 / C2A)

Class: Amino-acid biosynthesis

Member: 3-methylornithine synthase, gene pylB (MA_0154), UniProt Q8TUB9, EC 5.4.99.58
  L-lysine => (3R)-3-methyl-D-ornithine [RHEA:32759]
  Cofactors: [4Fe-4S] cluster, S-adenosyl-L-methionine
  Evidence for the pathway: experimental (PMID:21455182)
Member: 3-methyl-D-ornithine--L-lysine ligase, gene pylC (MA_0153), UniProt Q8TUC0, EC 6.3.2.59
  (3R)-3-methyl-D-ornithine + L-lysine + ATP => (3R)-3-methyl-D-ornithyl-N(6)-L-lysine + ADP + phosphate + H(+) [RHEA:32763] PMID:21455182
  Cofactors: Mg(2+)
  Function: Is required for the biosynthesis of pyrrolysine (PubMed:17204561, PubMed:21455182). Catalyzes the ATP-dependent ligation between (3R)-3-methyl-D-ornithine and L-lysine, leading to (3R)-3-methyl-D-ornithyl-N6-L-lysine (PubMed:21455182).
  Evidence for the pathway: experimental (PMID:17204561, PMID:21455182)
Member: Pyrrolysine synthase, gene pylD (MA_0152), UniProt Q8TUC1, EC 1.4.1.-
  (3R)-3-methyl-D-ornithyl-N(6)-L-lysine + NAD(+) => L-pyrrolysine + NH4(+) + NADH + 2 H(+) [RHEA:79083]
  Function: Catalyzes the ultimate step of the pyrrolysine biosynthesis pathway by converting the isopeptide (3R)-3-methyl-D-ornithyl-N(6)-L-lysine to the 22nd proteinogenic amino acid.
  Evidence for the pathway: experimental (PMID:17204561, PMID:21455182)
